Hccs (MGI:MGI:106911)
GO-CAM causal activity model. Organism: Mus musculus.

Other statements:
- Hccs (located in mitochondrion (part of brain)) [PMID 14651853]
- Hccs (located in mitochondrion (part of liver)) [PMID 14651853]
- Hccs (located in mitochondrion (part of metanephros)) [PMID 14651853]
- Hccs (located in mitochondrion) [PMID 11827457]